Pathway: biotin biosynthesis
Organism: Pseudoalteromonas translucida (strain TAC 125)

Class: Cofactor biosynthesis

Sub-pathway: biotin from 7,8-diaminononanoate
Step 1 of 2: ATP-dependent dethiobiotin synthetase BioD, gene bioD (PSHAa1606), UniProt Q3IGS9, EC 6.3.3.3
  (7R,8S)-7,8-diammoniononanoate + CO2 + ATP = (4R,5S)-dethiobiotin + ADP + phosphate + 3 H(+) [RHEA:15805]
  Cofactors: Mg(2+)
  Location: Cytoplasm
  Function: Catalyzes a mechanistically unusual reaction, the ATP-dependent insertion of CO2 between the N7 and N8 nitrogen atoms of 7,8-diaminopelargonic acid (DAPA, also called 7,8-diammoniononanoate) to form a ureido ring.
  Evidence for the pathway: by sequence model
Step 2 of 2: Biotin synthase, gene bioB (PSHAa1609), UniProt Q3IGS6, EC 2.8.1.6
  (4R,5S)-dethiobiotin + (sulfur carrier)-SH + 2 reduced [2Fe-2S]-[ferredoxin] + 2 S-adenosyl-L-methionine = (sulfur carrier)-H + biotin + 2 5'-deoxyadenosine + 2 L-methionine + 2 oxidized [2Fe-2S]-[ferredoxin] [RHEA:22060]
  Cofactors: [4Fe-4S] cluster, [2Fe-2S] cluster
  Evidence for the pathway: by sequence model
